Compound: Dehydrofalcarinol
KEGG compound C17716

Properties:
Formula: C17H22O
Exact mass: 242.1671
Mol weight: 242.36

Cross-references:
PubChem: 96024046
KNApSAcK: C00022682
NIKKAJI: J864.341E
